HDAC3-RARA complex
Homo sapiens, CORUM

Retinoids bind to six distinct nuclear receptors in mammals, altering the transcriptional activity of these transcription factors from repressors to activators of gene expression. The retinoic acid receptors (RARs) mediate the organismal and cellular effects of intracellular retinoic acids. In vascular endothelial cells, oscillatory shear stress induces associations of “repressors” HDAC-3/5/7 with RARA to inhibit the RARA-directed miR-10a signaling.

Synonyms: HDAC3-NR1B1 complex
Functions: regulation of DNA-templated transcription; cellular response to hormone stimulus; cellular response to retinoic acid; cellular response to oscillatory fluid shear stress
Cell line: vascular endothelial cells
Purification: coimmunoprecipitation
Reference: PMID 28167758

Subunits (2):
- HDAC3 (histone deacetylase 3): Histone deacetylase 3
- RARA (retinoic acid receptor alpha): Retinoic acid receptor alpha
